One subsystem of Corynebacterium tuberculostearicum strain DSM 44922 (BioModels MODEL2407310001), a genome-scale metabolic model of Corynebacterium tuberculostearicum: 5 reactions and 6 genes.
The model assigns no subsystems; reactions are grouped by the KEGG pathway of their KEGG reaction, so a group may be only a fragment of its pathway.

1. Glutaminase, EC 1.4.1.13, 1.4.7.1, 3.5.1.2, 3.5.1.38, 4.3.3.6, 6.3.4.2, 6.3.5.2, 6.3.5.4, 6.3.5.5
   L-Glutamine + H2O -> L-Glutamate + Ammonium  (cytosol)
   Genes: WP_179386910.1 or I6I74_RS04810

2. Glutamate dehydrogenase (NADP), EC 1.4.1.13, 1.4.1.3, 1.4.1.4
   L-Glutamate + H2O + NADP+ <-> 2-Oxoglutarate + H+ + NADPH + Ammonium  (cytosol)
   Genes: WP_040425289.1

3. Glutamate racemase, EC 5.1.1.3
   D-Glutamate <-> L-Glutamate  (cytosol)
   Genes: I6I74_RS02975

4. UDP-N-acetylmuramoyl-L-alanine synthetase, EC 6.3.2.8
   L-Alanine + ATP + UDP-N-acetylmuramate -> ADP + H+ + Phosphate + UDP-N-acetylmuramoyl-L-alanine  (cytosol)
   Genes: WP_179386719.1

5. UDP-N-acetylmuramoyl-L-alanyl-D-glutamate synthetase, EC 6.3.2.9
   ATP + D-Glutamate + UDP-N-acetylmuramoyl-L-alanine -> ADP + H+ + Phosphate + UDP-N-acetylmuramoyl-L-alanyl-D-glutamate  (cytosol)
   Genes: WP_179386722.1

Genes: WP_040425289.1, WP_179386910.1, I6I74_RS04810, I6I74_RS02975, WP_179386722.1, WP_179386719.1

Subsystem: D-Glutamine and D-glutamate metabolism